hydroxyjasmonate sulfate biosynthesis

Organism: Arabidopsis thaliana
Source: AraCyc PMN 17

Identifier: PWY-6235
Pathway class: Jasmonate Biosynthesis
Linked pathways: a jasmonate -> jasmonic acid biosynthesis; (-)-jasmonate -> jasmonic acid biosynthesis
References: PMID 12637544, 17995915

Summary:
Jasmonates are an important class of compounds, related to jasmonic acid, found in many, if not all, plant species. These compounds may participate in a number of biological processes including resistance to herbivores and some pathogens, senescence, reproductive development, and protection against ozone (reviewed in [PMID 19025383, 16807821, 17513307]). Many different jasmonate precursors and jasmonate derivatives, including trans-tuberonic acid (12-OHJA) and a 12-hydroxyjasmonate sulfate (12-OHJA sulfate) have been identified throughout the plant kingdom [PMID 17995915]. No biological activity has been attributed to the sulfated 12-OHJA derivative. Unlike the active compound, methyl JA, a 12-hydroxyjasmonate sulfate does not inhibit germination or root elongation in tomato seedlings [PMID 17995915]. Moreover, this is not likely to be a hydrolyzable storage form of hydroxyjasmonate because the Arabidopsis genome is not predicted to encode sulfatases [PMID 12637544]. The biological relevance of 12-OHJA is more ambiguous. trans-tuberonic acid behaves the same as a 12-hydroxyjasmonate sulfate in root growth and germination assays in tomato, suggesting that it is also biologically inactive in that species [PMID 17995915]. However, 12-OHJA can induce tuber formation in potatoes. 12-OHJA also prompts distinct sets of transcriptional changes when compared to other jasmonates in tomato [PMID 17995915]. Neither of these compounds has been functionally characterized in Arabidopsis thaliana. Two enzymes are required for this biological pathway. To date, no hydroxylase capable of catalyzing the formation of trans-tuberonic acid or an 11-hydroxyjasmonate have been identified. But, in vitro analyses have led to the indentification of an enzyme, Cytosolic sulfotransferase 15, capable of acting on both these substrates [PMID 12637544]. As seen with other aspects of the JA biosynthetic pathway, there may be multiple levels of regulation controlling the synthesis of these compounds. For example, transcript levels of the ST2A enzyme are up-regulated by its substrate, trans-tuberonic acid indicating a possible feed-forward loop to tightly regulate the level of free 12-OHJA in Arabidopsis thaliana [PMID 12637544].

Reactions in order:
1. (-)-jasmonate + dioxygen + NADPH + H+ => trans-tuberonic acid + NADP+ + H2O (EC 1.14.13.228; RXN-10450)
   enzyme: jasmomic acid 12-hydroxylase, encoded by AT1G51780
   enzyme: amidohydrolase-IAR3, encoded by ILL4 (AT1G51760); located in endoplasmic reticulum; evidence: PMID 11923288, 10072397, 9342878, 24052260. Note: A gene family of six members of IAA-amino acid hydrolase has been reported in Arabidopsis. Among them, three have been shown, genetically and/or biochemically, to be physiologically relevant to IAA conjugate hydrolysis. In-vitro assay of purified GST-fusion protein of IAR3 indicates it specifically hydrolyzes IAA-ala. The mutant plant has reduced sensitivity to IAA-ala treatment. Arabidopsis thaliana contains seven genes encoding members of the IAA-amino acid hydrolase family (ILL1, ILL2, ILL3, ILL4, ILL5, AT1G44350, and ilr1). A few have been shown, genetically and/or biochemically, to be physiologically relevant to IAA conjugate hydrolysis [PMID 11923288]. The ILL4 gene (also known IAR3) is expressed most strongly in roots, stems, and flowers. It was initially described as a wound- and jasmonate-induced gene, and named Jasmonate Responsive 3 (JR3) [PMID 9342878]. In vitro assay of purified GST-fusion protein indicated it specifically hydrolyzes (indol-3-yl)acetyl-L-alanine [PMID 10072397]. After a homologue of ILL4 from Nicotiana attenuata (named G-55037) was shown to catalyze the hydrolysis of both (indol-3-yl)acetyl-L-alanine and (+)-7-epi-jasmonoyl-L-isoleucine, the activity of ILL4 against jasmonoyl-animo acid conjugates has been tested. The gene was cloned (without its N-terminal signal peptide) with a His tag and expressed in Escherichia coli, and the recombinant protein was purified. As with the Nicotiana attenuata enzyme, ILL4 was shown to efficiently hydrolyze (+)-7-epi-jasmonoyl-L-isoleucine. In addition, the enzyme was shown to hydrolyze the hydroxylated derivative, (+)-7-epi-12-hydroxyjasmonoyl-L-isoleucine, producing cis-tuberonic acid [PMID 24052260].
2. 3'-phosphoadenylyl-sulfate + cis-tuberonic acid => adenosine 3',5'-bisphosphate + cis-12-sulfojasmonate + H+ (EC 2.8.2.39; RXN-10451)
   enzyme: hydroxyjasmonate sulfotransferase, encoded by AT5G07000
   enzyme: 12-hydroxyjasmonate sulfotransferase, encoded by AT5G07010; evidence: PMID 12637544, 17995915. Note: ST2A is a a sulfotransferase that specifically acts on 11- and 12-hydroxyjasmonic acid [PMID 12637544]. In vitro, the enzyme binds 12-OHJA more tightly than 11-OHJA, and it has Vmax of 37.5 pkatal/mg of protein for 12-OHJA [PMID 12637544]. JA does not appear to competitively inhibit this enzyme during in vitro assays [PMID 12637544]. The specific stereochemical preferences of this enzyme, e.g. for cis-12-hydroxyjasmonate vs. trans-12-hydroxyjasmonate have not been tested in vitro or in vivo [PMID 12637544]. Although 11-hydroxyjasmonate sulfate has not yet been detected as an endogenous jasmonate in Arabidopsis thaliana, the substrate, an 11-hydroxyjasmonate, has been identified as a naturally occurring compound in this species [PMID 17995915]. The biological relevance of the hydroxyjasmonate sulfates has not been determined, and the activity of of these compounds may differ between plant species. Experiments in tomato suggest that this class of compounds is inactive because, unlike methyl JA, 12-hydroxyjasmonate sulfate does not inhibit germination or root elongation in tomato seedlings [PMID 17995915]. Analyses of ST2A transcript levels in Arabidopsis thaliana indicate that this enzyme may participate in a feedforward loop that promotes hydroxyjasmonate production. 12-OPDA, JA, methyl JA and JA-isoleucine all increase ST2A transcript levels, as does the pathway precursor, 12-hydroxyjasmonate sulfate [PMID 12637544].

Genes (5): ILL5, IAR3, ST2B, ST2A, ILL3
